Tetradecanoylphorbol Acetate (part 10 of 18)
Oryctolagus cuniculus, Comparative Toxicogenomics Database, MeSH D013755

- [Tetradecanoylphorbol Acetate co-treated with Ionomycin] results in decreased expression of METTL21C mRNA (PMID 25613284)
- [Tetradecanoylphorbol Acetate co-treated with Ionomycin] affects the expression of METTL25 mRNA (PMID 25613284)
- [Tetradecanoylphorbol Acetate co-treated with Ionomycin] results in increased expression of METTL5 mRNA (PMID 25613284)
- [Tetradecanoylphorbol Acetate co-treated with Ionomycin] results in decreased expression of METTL8 mRNA (PMID 25613284)
- [Tetradecanoylphorbol Acetate co-treated with Ionomycin] results in decreased expression of METTL9 mRNA (PMID 25613284)
- [Tetradecanoylphorbol Acetate co-treated with Ionomycin] results in decreased expression of MFHAS1 mRNA (PMID 25613284)
- [Tetradecanoylphorbol Acetate co-treated with Ionomycin] results in decreased expression of MFNG mRNA (PMID 25613284)
- [Tetradecanoylphorbol Acetate co-treated with Ionomycin] results in decreased expression of MFSD1 mRNA (PMID 25613284)
- [Tetradecanoylphorbol Acetate co-treated with Ionomycin] results in decreased expression of MGAT4B mRNA (PMID 25613284)
- [Tetradecanoylphorbol Acetate co-treated with Ionomycin] results in decreased expression of MGAT5 mRNA (PMID 25613284)
- [Tetradecanoylphorbol Acetate co-treated with Ionomycin] results in increased expression of MGLL mRNA (PMID 25613284)
- [Tetradecanoylphorbol Acetate co-treated with Ionomycin] results in decreased expression of MGP mRNA (PMID 25613284)
- [Tetradecanoylphorbol Acetate co-treated with Ionomycin] results in decreased expression of MGST1 mRNA (PMID 25613284)
- [Tetradecanoylphorbol Acetate co-treated with Ionomycin] results in decreased expression of MIA mRNA (PMID 25613284)
- [Tetradecanoylphorbol Acetate co-treated with Ionomycin] results in decreased expression of MICALL1 mRNA (PMID 25613284)
- [Tetradecanoylphorbol Acetate co-treated with Ionomycin] results in decreased expression of MICU1 mRNA (PMID 25613284)
- [Tetradecanoylphorbol Acetate co-treated with Ionomycin] affects the expression of MICU2 mRNA (PMID 25613284)
- [Tetradecanoylphorbol Acetate co-treated with Ionomycin] results in decreased expression of MIDEAS mRNA (PMID 25613284)
- [Tetradecanoylphorbol Acetate co-treated with Ionomycin] results in increased expression of MIF mRNA (PMID 25613284)
- [Tetradecanoylphorbol Acetate co-treated with Ionomycin] results in decreased expression of MIF4GD mRNA (PMID 25613284)
- [Tetradecanoylphorbol Acetate co-treated with Ionomycin] results in decreased expression of MINDY3 mRNA (PMID 25613284)
- [Tetradecanoylphorbol Acetate co-treated with Ionomycin] results in decreased expression of MINK1 mRNA (PMID 25613284)
- [Tetradecanoylphorbol Acetate co-treated with Ionomycin] results in decreased expression of MIOS mRNA (PMID 25613284)
- [Tetradecanoylphorbol Acetate co-treated with Ionomycin] results in increased expression of MIPEP mRNA (PMID 25613284)
- [Tetradecanoylphorbol Acetate co-treated with Ionomycin] results in increased expression of MIS12 mRNA (PMID 25613284)
- [Tetradecanoylphorbol Acetate co-treated with Ionomycin] results in increased expression of MIS18A mRNA (PMID 25613284)
- [Tetradecanoylphorbol Acetate co-treated with Ionomycin] affects the expression of MIS18BP1 mRNA (PMID 25613284)
- [Tetradecanoylphorbol Acetate co-treated with Ionomycin] results in decreased expression of MITF mRNA (PMID 25613284)
- [Tetradecanoylphorbol Acetate co-treated with Ionomycin] results in increased expression of MIX23 mRNA (PMID 25613284)
- [Tetradecanoylphorbol Acetate co-treated with Ionomycin] affects the expression of MKI67 mRNA (PMID 25613284)
- [Tetradecanoylphorbol Acetate co-treated with Ionomycin] results in decreased expression of MKNK1 mRNA (PMID 25613284)
- [Tetradecanoylphorbol Acetate co-treated with Ionomycin] results in decreased expression of MLANA mRNA (PMID 25613284)
- [Tetradecanoylphorbol Acetate co-treated with Ionomycin] results in increased expression of MLEC mRNA (PMID 25613284)
- [Tetradecanoylphorbol Acetate co-treated with Ionomycin] results in increased expression of MLF1 mRNA (PMID 25613284)
- [Tetradecanoylphorbol Acetate co-treated with Ionomycin] results in increased expression of MLF2 mRNA (PMID 25613284)
- [Tetradecanoylphorbol Acetate co-treated with Ionomycin] results in decreased expression of MLLT10 mRNA (PMID 25613284)
- [Tetradecanoylphorbol Acetate co-treated with Ionomycin] results in increased expression of MLST8 mRNA (PMID 25613284)
- [Tetradecanoylphorbol Acetate co-treated with Ionomycin] results in decreased expression of MLYCD mRNA (PMID 25613284)
- [Tetradecanoylphorbol Acetate co-treated with Ionomycin] results in increased expression of MMACHC mRNA (PMID 25613284)
- [Tetradecanoylphorbol Acetate co-treated with Ionomycin] results in increased expression of MMADHC mRNA (PMID 25613284)
- [Tetradecanoylphorbol Acetate co-treated with Ionomycin] results in increased expression of MMD mRNA (PMID 25613284)
- [Tetradecanoylphorbol Acetate co-treated with Ionomycin] results in increased expression of MMP1 mRNA (PMID 25613284)
- [Tetradecanoylphorbol Acetate co-treated with Ionomycin] results in increased expression of MMP12 mRNA (PMID 25613284)
- [Tetradecanoylphorbol Acetate co-treated with Ionomycin] results in decreased expression of MMP14 mRNA (PMID 25613284)
- [Tetradecanoylphorbol Acetate co-treated with Ionomycin] affects the expression of MMP19 mRNA (PMID 25613284)
- [Tetradecanoylphorbol Acetate co-treated with Ionomycin] results in decreased expression of MMP24 mRNA (PMID 25613284)
- [Tetradecanoylphorbol Acetate co-treated with Ionomycin] results in increased expression of MMP3 mRNA (PMID 25613284)
- [Tetradecanoylphorbol Acetate co-treated with Ionomycin] results in increased expression of MMP7 mRNA (PMID 25613284)
- [Tetradecanoylphorbol Acetate co-treated with Ionomycin] results in increased expression of MMS22L mRNA (PMID 25613284)
- [Tetradecanoylphorbol Acetate co-treated with Ionomycin] results in decreased expression of MMUT mRNA (PMID 25613284)
- [Tetradecanoylphorbol Acetate co-treated with Ionomycin] results in increased expression of MND1 mRNA (PMID 25613284)
- [Tetradecanoylphorbol Acetate co-treated with Ionomycin] results in decreased expression of MOB2 mRNA (PMID 25613284)
- [Tetradecanoylphorbol Acetate co-treated with Ionomycin] results in decreased expression of MOCOS mRNA (PMID 25613284)
- [Tetradecanoylphorbol Acetate co-treated with Ionomycin] results in decreased expression of MOCS1 mRNA (PMID 25613284)
- [Tetradecanoylphorbol Acetate co-treated with Ionomycin] results in decreased expression of MON1A mRNA (PMID 25613284)
- [Tetradecanoylphorbol Acetate co-treated with Ionomycin] results in increased expression of MORC2 mRNA (PMID 25613284)
- [Tetradecanoylphorbol Acetate co-treated with Ionomycin] results in increased expression of MORF4L2 mRNA (PMID 25613284)
- [Tetradecanoylphorbol Acetate co-treated with Ionomycin] results in increased expression of MORN2 mRNA (PMID 25613284)
- [Tetradecanoylphorbol Acetate co-treated with Ionomycin] results in increased expression of MOV10 mRNA (PMID 25613284)
- [Tetradecanoylphorbol Acetate co-treated with Ionomycin] results in decreased expression of MPEG1 mRNA (PMID 25613284)
- [Tetradecanoylphorbol Acetate co-treated with Ionomycin] results in increased expression of MPHOSPH10 mRNA (PMID 25613284)
- [Tetradecanoylphorbol Acetate co-treated with Ionomycin] results in increased expression of MPHOSPH6 mRNA (PMID 25613284)
- [Tetradecanoylphorbol Acetate co-treated with Ionomycin] results in increased expression of MPHOSPH8 mRNA (PMID 25613284)
- [Tetradecanoylphorbol Acetate co-treated with Ionomycin] results in increased expression of MPHOSPH9 mRNA (PMID 25613284)
- [Tetradecanoylphorbol Acetate co-treated with Ionomycin] results in increased expression of MPLKIP mRNA (PMID 25613284)
- [Tetradecanoylphorbol Acetate co-treated with Ionomycin] results in decreased expression of MPO mRNA (PMID 25613284)
- [Tetradecanoylphorbol Acetate co-treated with Ionomycin] results in decreased expression of MPP1 mRNA (PMID 25613284)
- [Tetradecanoylphorbol Acetate co-treated with Ionomycin] results in increased expression of MPP7 mRNA (PMID 25613284)
- [Tetradecanoylphorbol Acetate co-treated with Ionomycin] results in increased expression of MPPE1 mRNA (PMID 25613284)
- [Tetradecanoylphorbol Acetate co-treated with Ionomycin] results in decreased expression of MPRIP mRNA (PMID 25613284)
- [Tetradecanoylphorbol Acetate co-treated with Ionomycin] results in decreased expression of MPST mRNA (PMID 25613284)
- [Tetradecanoylphorbol Acetate co-treated with Ionomycin] results in increased expression of MRE11 mRNA (PMID 25613284)
- [Tetradecanoylphorbol Acetate co-treated with Ionomycin] results in increased expression of MREG mRNA (PMID 25613284)
- [Tetradecanoylphorbol Acetate co-treated with Ionomycin] results in increased expression of MRM3 mRNA (PMID 25613284)
- [Tetradecanoylphorbol Acetate co-treated with Ionomycin] results in increased expression of MRPL1 mRNA (PMID 25613284)
- [Tetradecanoylphorbol Acetate co-treated with Ionomycin] results in increased expression of MRPL13 mRNA (PMID 25613284)
- [Tetradecanoylphorbol Acetate co-treated with Ionomycin] results in increased expression of MRPL16 mRNA (PMID 25613284)
- [Tetradecanoylphorbol Acetate co-treated with Ionomycin] results in increased expression of MRPL17 mRNA (PMID 25613284)
- [Tetradecanoylphorbol Acetate co-treated with Ionomycin] results in increased expression of MRPL18 mRNA (PMID 25613284)
- [Tetradecanoylphorbol Acetate co-treated with Ionomycin] results in increased expression of MRPL19 mRNA (PMID 25613284)
- [Tetradecanoylphorbol Acetate co-treated with Ionomycin] results in increased expression of MRPL21 mRNA (PMID 25613284)
- [Tetradecanoylphorbol Acetate co-treated with Ionomycin] results in increased expression of MRPL22 mRNA (PMID 25613284)
- [Tetradecanoylphorbol Acetate co-treated with Ionomycin] results in increased expression of MRPL24 mRNA (PMID 25613284)
- [Tetradecanoylphorbol Acetate co-treated with Ionomycin] results in increased expression of MRPL3 mRNA (PMID 25613284)
- [Tetradecanoylphorbol Acetate co-treated with Ionomycin] results in increased expression of MRPL30 mRNA (PMID 25613284)
- [Tetradecanoylphorbol Acetate co-treated with Ionomycin] results in increased expression of MRPL33 mRNA (PMID 25613284)
- [Tetradecanoylphorbol Acetate co-treated with Ionomycin] results in increased expression of MRPL35 mRNA (PMID 25613284)
- [Tetradecanoylphorbol Acetate co-treated with Ionomycin] results in increased expression of MRPL37 mRNA (PMID 25613284)
- [Tetradecanoylphorbol Acetate co-treated with Ionomycin] results in increased expression of MRPL38 mRNA (PMID 25613284)
- [Tetradecanoylphorbol Acetate co-treated with Ionomycin] results in increased expression of MRPL39 mRNA (PMID 25613284)
- [Tetradecanoylphorbol Acetate co-treated with Ionomycin] results in increased expression of MRPL40 mRNA (PMID 25613284)
- [Tetradecanoylphorbol Acetate co-treated with Ionomycin] results in increased expression of MRPL41 mRNA (PMID 25613284)
- [Tetradecanoylphorbol Acetate co-treated with Ionomycin] results in increased expression of MRPL42 mRNA (PMID 25613284)
- [Tetradecanoylphorbol Acetate co-treated with Ionomycin] results in increased expression of MRPL45 mRNA (PMID 25613284)
- [Tetradecanoylphorbol Acetate co-treated with Ionomycin] results in increased expression of MRPL47 mRNA (PMID 25613284)
- [Tetradecanoylphorbol Acetate co-treated with Ionomycin] results in increased expression of MRPL50 mRNA (PMID 25613284)
- [Tetradecanoylphorbol Acetate co-treated with Ionomycin] results in increased expression of MRPL51 mRNA (PMID 25613284)
- [Tetradecanoylphorbol Acetate co-treated with Ionomycin] results in increased expression of MRPL52 mRNA (PMID 25613284)
- [Tetradecanoylphorbol Acetate co-treated with Ionomycin] results in increased expression of MRPL9 mRNA (PMID 25613284)
- [Tetradecanoylphorbol Acetate co-treated with Ionomycin] results in increased expression of MRPS10 mRNA (PMID 25613284)
- [Tetradecanoylphorbol Acetate co-treated with Ionomycin] results in increased expression of MRPS12 mRNA (PMID 25613284)
- [Tetradecanoylphorbol Acetate co-treated with Ionomycin] results in increased expression of MRPS15 mRNA (PMID 25613284)
- [Tetradecanoylphorbol Acetate co-treated with Ionomycin] results in increased expression of MRPS18B mRNA (PMID 25613284)
- [Tetradecanoylphorbol Acetate co-treated with Ionomycin] results in increased expression of MRPS22 mRNA (PMID 25613284)
- [Tetradecanoylphorbol Acetate co-treated with Ionomycin] results in increased expression of MRPS23 mRNA (PMID 25613284)
- [Tetradecanoylphorbol Acetate co-treated with Ionomycin] results in decreased expression of MRPS25 mRNA (PMID 25613284)
- [Tetradecanoylphorbol Acetate co-treated with Ionomycin] results in increased expression of MRPS26 mRNA (PMID 25613284)
- [Tetradecanoylphorbol Acetate co-treated with Ionomycin] results in increased expression of MRPS28 mRNA (PMID 25613284)
- [Tetradecanoylphorbol Acetate co-treated with Ionomycin] results in increased expression of MRPS30 mRNA (PMID 25613284)
- [Tetradecanoylphorbol Acetate co-treated with Ionomycin] results in increased expression of MRPS6 mRNA (PMID 25613284)
- [Tetradecanoylphorbol Acetate co-treated with Ionomycin] results in increased expression of MRPS9 mRNA (PMID 25613284)
- [Tetradecanoylphorbol Acetate co-treated with Ionomycin] results in increased expression of MRTO4 mRNA (PMID 25613284)
- [Tetradecanoylphorbol Acetate co-treated with Ionomycin] results in decreased expression of MS4A1 mRNA (PMID 25613284)
- [Tetradecanoylphorbol Acetate co-treated with Ionomycin] results in decreased expression of MS4A2 mRNA (PMID 25613284)
- [Tetradecanoylphorbol Acetate co-treated with Ionomycin] results in decreased expression of MS4A3 mRNA (PMID 25613284)
- [Tetradecanoylphorbol Acetate co-treated with Ionomycin] results in decreased expression of MS4A4A mRNA (PMID 25613284)
- [Tetradecanoylphorbol Acetate co-treated with Ionomycin] results in increased expression of MSANTD1 mRNA (PMID 25613284)
- [Tetradecanoylphorbol Acetate co-treated with Ionomycin] results in increased expression of MSH2 mRNA (PMID 25613284)
- [Tetradecanoylphorbol Acetate co-treated with Ionomycin] results in increased expression of MSR1 mRNA (PMID 25613284)
- [Tetradecanoylphorbol Acetate co-treated with Ionomycin] results in decreased expression of MSRA mRNA (PMID 25613284)
- [Tetradecanoylphorbol Acetate co-treated with Ionomycin] results in decreased expression of MSRB3 mRNA (PMID 25613284)
- [Tetradecanoylphorbol Acetate co-treated with Ionomycin] results in increased expression of MSTO1 mRNA (PMID 25613284)
- [Tetradecanoylphorbol Acetate co-treated with Ionomycin] results in increased expression of MTA1 mRNA (PMID 25613284)
- [Tetradecanoylphorbol Acetate co-treated with Ionomycin] results in decreased expression of MTA3 mRNA (PMID 25613284)
- [Tetradecanoylphorbol Acetate co-treated with Ionomycin] results in increased expression of MTAP mRNA (PMID 25613284)
- [Tetradecanoylphorbol Acetate co-treated with Ionomycin] results in increased expression of MTBP mRNA (PMID 25613284)
- [Tetradecanoylphorbol Acetate co-treated with Ionomycin] results in increased expression of MTDH mRNA (PMID 25613284)
- [Tetradecanoylphorbol Acetate co-treated with Ionomycin] results in increased expression of MTERF4 mRNA (PMID 25613284)
- [Tetradecanoylphorbol Acetate co-treated with Ionomycin] results in increased expression of MTFMT mRNA (PMID 25613284)
- [Tetradecanoylphorbol Acetate co-treated with Ionomycin] results in increased expression of MTFR1 mRNA (PMID 25613284)
- [Tetradecanoylphorbol Acetate co-treated with Ionomycin] results in decreased expression of MTFR1L mRNA (PMID 25613284)
- [Tetradecanoylphorbol Acetate co-treated with Ionomycin] results in increased expression of MTFR2 mRNA (PMID 25613284)
- [Tetradecanoylphorbol Acetate co-treated with Ionomycin] results in increased expression of MTHFD1 mRNA (PMID 25613284)
- [Tetradecanoylphorbol Acetate co-treated with Ionomycin] results in increased expression of MTHFR mRNA (PMID 25613284)
- [Tetradecanoylphorbol Acetate co-treated with Ionomycin] results in increased expression of MTMR1 mRNA (PMID 25613284)
- [Tetradecanoylphorbol Acetate co-treated with Ionomycin] results in decreased expression of MTMR14 mRNA (PMID 25613284)
- [Tetradecanoylphorbol Acetate co-treated with Ionomycin] results in decreased expression of MTMR3 mRNA (PMID 25613284)
- [Tetradecanoylphorbol Acetate co-treated with Ionomycin] results in decreased expression of MTMR4 mRNA (PMID 25613284)
- [Tetradecanoylphorbol Acetate co-treated with Ionomycin] results in decreased expression of MTMR6 mRNA (PMID 25613284)
- [Tetradecanoylphorbol Acetate co-treated with Ionomycin] results in increased expression of MTO1 mRNA (PMID 25613284)
- [Tetradecanoylphorbol Acetate co-treated with Ionomycin] results in increased expression of MTSS1 mRNA (PMID 25613284)
- [Tetradecanoylphorbol Acetate co-treated with Ionomycin] results in increased expression of MTURN mRNA (PMID 25613284)
- [Tetradecanoylphorbol Acetate co-treated with Ionomycin] results in decreased expression of MTUS1 mRNA (PMID 25613284)
- [Tetradecanoylphorbol Acetate co-treated with Ionomycin] results in increased expression of MTX1 mRNA (PMID 25613284)
- [Tetradecanoylphorbol Acetate co-treated with Ionomycin] results in increased expression of MTX2 mRNA (PMID 25613284)
- [Tetradecanoylphorbol Acetate co-treated with Ionomycin] results in increased expression of MUL1 mRNA (PMID 25613284)
- [Tetradecanoylphorbol Acetate co-treated with Ionomycin] results in decreased expression of MUS81 mRNA (PMID 25613284)
- [Tetradecanoylphorbol Acetate co-treated with Ionomycin] affects the expression of MUTYH mRNA (PMID 25613284)
- [Tetradecanoylphorbol Acetate co-treated with Ionomycin] results in decreased expression of MVB12B mRNA (PMID 25613284)
- [Tetradecanoylphorbol Acetate co-treated with Ionomycin] results in decreased expression of MVP mRNA (PMID 25613284)
- [Tetradecanoylphorbol Acetate co-treated with Ionomycin] results in decreased expression of MX1 mRNA (PMID 25613284)
- [Tetradecanoylphorbol Acetate co-treated with Ionomycin] results in decreased expression of MXD1 mRNA (PMID 25613284)
- [Tetradecanoylphorbol Acetate co-treated with Ionomycin] results in decreased expression of MXD4 mRNA (PMID 25613284)
- [Tetradecanoylphorbol Acetate co-treated with Ionomycin] results in decreased expression of MXI1 mRNA (PMID 25613284)
- [Tetradecanoylphorbol Acetate co-treated with Ionomycin] results in decreased expression of MYBL2 mRNA (PMID 25613284)
- [Tetradecanoylphorbol Acetate co-treated with Ionomycin] results in decreased expression of MYBPC1 mRNA (PMID 25613284)
- [Tetradecanoylphorbol Acetate co-treated with Ionomycin] results in decreased expression of MYBPC3 mRNA (PMID 25613284)
- [Tetradecanoylphorbol Acetate co-treated with Ionomycin] results in decreased expression of MYBPH mRNA (PMID 25613284)
- [Tetradecanoylphorbol Acetate co-treated with Ionomycin] results in increased expression of MYC mRNA (PMID 25613284)
- [Tetradecanoylphorbol Acetate co-treated with Ionomycin] results in decreased expression of MYD88 mRNA (PMID 25613284)
- [Tetradecanoylphorbol Acetate co-treated with Ionomycin] results in increased expression of MYEF2 mRNA (PMID 25613284)
- [Tetradecanoylphorbol Acetate co-treated with Ionomycin] results in decreased expression of MYH9 mRNA (PMID 25613284)
- [Tetradecanoylphorbol Acetate co-treated with Ionomycin] results in increased expression of MYL2 mRNA (PMID 25613284)
- [Tetradecanoylphorbol Acetate co-treated with Ionomycin] results in decreased expression of MYL9 mRNA (PMID 25613284)
- [Tetradecanoylphorbol Acetate co-treated with Ionomycin] results in decreased expression of MYLIP mRNA (PMID 25613284)
- [Tetradecanoylphorbol Acetate co-treated with Ionomycin] results in decreased expression of MYO18A mRNA (PMID 25613284)
- [Tetradecanoylphorbol Acetate co-treated with Ionomycin] results in decreased expression of MYO1B mRNA (PMID 25613284)
- [Tetradecanoylphorbol Acetate co-treated with Ionomycin] results in increased expression of MYO1C mRNA (PMID 25613284)
- [Tetradecanoylphorbol Acetate co-treated with Ionomycin] results in increased expression of MYO1E mRNA (PMID 25613284)
- [Tetradecanoylphorbol Acetate co-treated with Ionomycin] results in decreased expression of MYO1F mRNA (PMID 25613284)
- [Tetradecanoylphorbol Acetate co-treated with Ionomycin] results in decreased expression of MYO5B mRNA (PMID 25613284)
- [Tetradecanoylphorbol Acetate co-treated with Ionomycin] results in decreased expression of MYO9B mRNA (PMID 25613284)
- [Tetradecanoylphorbol Acetate co-treated with Ionomycin] results in decreased expression of MYRFL mRNA (PMID 25613284)
- [Tetradecanoylphorbol Acetate co-treated with Ionomycin] results in increased expression of MZT1 mRNA (PMID 25613284)
- [Tetradecanoylphorbol Acetate co-treated with Ionomycin] results in decreased expression of N4BP1 mRNA (PMID 25613284)
- [Tetradecanoylphorbol Acetate co-treated with Ionomycin] results in decreased expression of N4BP2L1 mRNA (PMID 25613284)
- [Tetradecanoylphorbol Acetate co-treated with Ionomycin] results in decreased expression of N4BP2L2 mRNA (PMID 25613284)
- [Tetradecanoylphorbol Acetate co-treated with Ionomycin] results in increased expression of NAA15 mRNA (PMID 25613284)
- [Tetradecanoylphorbol Acetate co-treated with Ionomycin] results in increased expression of NAA25 mRNA (PMID 25613284)
- [Tetradecanoylphorbol Acetate co-treated with Ionomycin] results in increased expression of NAA30 mRNA (PMID 25613284)
- [Tetradecanoylphorbol Acetate co-treated with Ionomycin] results in increased expression of NAA35 mRNA (PMID 25613284)
- [Tetradecanoylphorbol Acetate co-treated with Ionomycin] results in decreased expression of NAA38 mRNA (PMID 25613284)
- [Tetradecanoylphorbol Acetate co-treated with Ionomycin] results in increased expression of NAA50 mRNA (PMID 25613284)
- [Tetradecanoylphorbol Acetate co-treated with Ionomycin] results in decreased expression of NAA60 mRNA (PMID 25613284)
- [Tetradecanoylphorbol Acetate co-treated with Ionomycin] results in increased expression of NAA80 mRNA (PMID 25613284)
- [Tetradecanoylphorbol Acetate co-treated with Ionomycin] results in decreased expression of NAAA mRNA (PMID 25613284)
- [Tetradecanoylphorbol Acetate co-treated with Ionomycin] results in decreased expression of NAB1 mRNA (PMID 25613284)
- [Tetradecanoylphorbol Acetate co-treated with Ionomycin] results in increased expression of NABP2 mRNA (PMID 25613284)
- [Tetradecanoylphorbol Acetate co-treated with Ionomycin] results in increased expression of NACA mRNA (PMID 25613284)
- [Tetradecanoylphorbol Acetate co-treated with Ionomycin] affects the expression of NAE1 mRNA (PMID 25613284)
- [Tetradecanoylphorbol Acetate co-treated with Ionomycin] affects the expression of NAGA mRNA (PMID 25613284)
- [Tetradecanoylphorbol Acetate co-treated with Ionomycin] results in decreased expression of NAGK mRNA (PMID 25613284)
- [Tetradecanoylphorbol Acetate co-treated with Ionomycin] results in decreased expression of NAGLU mRNA (PMID 25613284)
- [Tetradecanoylphorbol Acetate co-treated with Ionomycin] results in decreased expression of NAGPA mRNA (PMID 25613284)
- [Tetradecanoylphorbol Acetate co-treated with Ionomycin] results in increased expression of NAP1L1 mRNA (PMID 25613284)
- [Tetradecanoylphorbol Acetate co-treated with Ionomycin] results in increased expression of NARS1 mRNA (PMID 25613284)
- [Tetradecanoylphorbol Acetate co-treated with Ionomycin] results in increased expression of NARS2 mRNA (PMID 25613284)
- [Tetradecanoylphorbol Acetate co-treated with Ionomycin] results in increased expression of NASP mRNA (PMID 25613284)
- [Tetradecanoylphorbol Acetate co-treated with Ionomycin] results in increased expression of NAT1 mRNA (PMID 25613284)
- [Tetradecanoylphorbol Acetate co-treated with Ionomycin] results in increased expression of NAT10 mRNA (PMID 25613284)
- [Tetradecanoylphorbol Acetate co-treated with Ionomycin] results in increased expression of NAT9 mRNA (PMID 25613284)
- [Tetradecanoylphorbol Acetate co-treated with Ionomycin] results in decreased expression of NAV1 mRNA (PMID 25613284)
- [Tetradecanoylphorbol Acetate co-treated with Ionomycin] results in increased expression of NBEAL2 mRNA (PMID 25613284)
- [Tetradecanoylphorbol Acetate co-treated with Ionomycin] results in decreased expression of NBN mRNA (PMID 25613284)
- [Tetradecanoylphorbol Acetate co-treated with Ionomycin] results in increased expression of NCAPD2 mRNA (PMID 25613284)
- [Tetradecanoylphorbol Acetate co-treated with Ionomycin] results in decreased expression of NCAPD3 mRNA (PMID 25613284)
- [Tetradecanoylphorbol Acetate co-treated with Ionomycin] affects the expression of NCAPG mRNA (PMID 25613284)
- [Tetradecanoylphorbol Acetate co-treated with Ionomycin] results in increased expression of NCAPG mRNA (PMID 25613284)
- [Tetradecanoylphorbol Acetate co-treated with Ionomycin] results in increased expression of NCAPG2 mRNA (PMID 25613284)
- [Tetradecanoylphorbol Acetate co-treated with Ionomycin] affects the expression of NCAPH mRNA (PMID 25613284)
- [Tetradecanoylphorbol Acetate co-treated with Ionomycin] results in increased expression of NCAPH2 mRNA (PMID 25613284)
- [Tetradecanoylphorbol Acetate co-treated with Ionomycin] results in increased expression of NCBP2 mRNA (PMID 25613284)
- [Tetradecanoylphorbol Acetate co-treated with Ionomycin] results in decreased expression of NCEH1 mRNA (PMID 25613284)
- [Tetradecanoylphorbol Acetate co-treated with Ionomycin] results in decreased expression of NCF1 mRNA (PMID 25613284)
- [Tetradecanoylphorbol Acetate co-treated with Ionomycin] results in decreased expression of NCF2 mRNA (PMID 25613284)
- [Tetradecanoylphorbol Acetate co-treated with Ionomycin] results in decreased expression of NCF4 mRNA (PMID 25613284)
- [Tetradecanoylphorbol Acetate co-treated with Ionomycin] results in decreased expression of NCK1 mRNA (PMID 25613284)
- [Tetradecanoylphorbol Acetate co-treated with Ionomycin] results in decreased expression of NCKAP1L mRNA (PMID 25613284)
- [Tetradecanoylphorbol Acetate co-treated with Ionomycin] results in increased expression of NCL mRNA (PMID 25613284)
- [Tetradecanoylphorbol Acetate co-treated with Ionomycin] results in decreased expression of NCOA1 mRNA (PMID 25613284)
- [Tetradecanoylphorbol Acetate co-treated with Ionomycin] results in increased expression of NCOA2 mRNA (PMID 25613284)
- [Tetradecanoylphorbol Acetate co-treated with Ionomycin] results in decreased expression of NCOA7 mRNA (PMID 25613284)
- [Tetradecanoylphorbol Acetate co-treated with Ionomycin] results in increased expression of NCR3 mRNA (PMID 25613284)
- [Tetradecanoylphorbol Acetate co-treated with Ionomycin] results in increased expression of ND4 mRNA (PMID 25613284)
- [Tetradecanoylphorbol Acetate co-treated with Ionomycin] results in increased expression of NDC1 mRNA (PMID 25613284)
- [Tetradecanoylphorbol Acetate co-treated with Ionomycin] affects the expression of NDC80 mRNA (PMID 25613284)
- [Tetradecanoylphorbol Acetate co-treated with Ionomycin] results in decreased expression of NDRG1 mRNA (PMID 25613284)
- [Tetradecanoylphorbol Acetate co-treated with Ionomycin] results in decreased expression of NDST1 mRNA (PMID 25613284)
- [Tetradecanoylphorbol Acetate co-treated with Ionomycin] results in decreased expression of NDST2 mRNA (PMID 25613284)
- [Tetradecanoylphorbol Acetate co-treated with Ionomycin] results in increased expression of NDUFA12 mRNA (PMID 25613284)
- [Tetradecanoylphorbol Acetate co-treated with Ionomycin] results in increased expression of NDUFA6 mRNA (PMID 25613284)
- [Tetradecanoylphorbol Acetate co-treated with Ionomycin] results in increased expression of NDUFA7 mRNA (PMID 25613284)
- [Tetradecanoylphorbol Acetate co-treated with Ionomycin] results in decreased expression of NDUFA8 mRNA (PMID 25613284)
- [Tetradecanoylphorbol Acetate co-treated with Ionomycin] results in increased expression of NDUFAB1 mRNA (PMID 25613284)
- [Tetradecanoylphorbol Acetate co-treated with Ionomycin] results in increased expression of NDUFAF2 mRNA (PMID 25613284)
- [Tetradecanoylphorbol Acetate co-treated with Ionomycin] results in increased expression of NDUFAF4 mRNA (PMID 25613284)
- [Tetradecanoylphorbol Acetate co-treated with Ionomycin] results in increased expression of NDUFAF5 mRNA (PMID 25613284)
- [Tetradecanoylphorbol Acetate co-treated with Ionomycin] results in increased expression of NDUFB1 mRNA (PMID 25613284)
- [Tetradecanoylphorbol Acetate co-treated with Ionomycin] affects the expression of NDUFB3 mRNA (PMID 25613284)
- [Tetradecanoylphorbol Acetate co-treated with Ionomycin] results in increased expression of NDUFB4 mRNA (PMID 25613284)
- [Tetradecanoylphorbol Acetate co-treated with Ionomycin] results in increased expression of NDUFB5 mRNA (PMID 25613284)
- [Tetradecanoylphorbol Acetate co-treated with Ionomycin] affects the expression of NDUFB6 mRNA (PMID 25613284)
- [Tetradecanoylphorbol Acetate co-treated with Ionomycin] results in increased expression of NDUFS4 mRNA (PMID 25613284)
- [Tetradecanoylphorbol Acetate co-treated with Ionomycin] results in decreased expression of NEB mRNA (PMID 25613284)
- [Tetradecanoylphorbol Acetate co-treated with Ionomycin] results in decreased expression of NECAP2 mRNA (PMID 25613284)
- [Tetradecanoylphorbol Acetate co-treated with Ionomycin] results in decreased expression of NEDD4L mRNA (PMID 25613284)
- [Tetradecanoylphorbol Acetate co-treated with Ionomycin] results in increased expression of NEDD9 mRNA (PMID 25613284)
